Organism: Mycobacterium bovis (strain ATCC BAA-935 / AF2122/97)

Member: 3-alpha-(or 20-beta)-hydroxysteroid dehydrogenase, gene fabG3 (BQ2027_MB2025), UniProt P69166, EC 1.1.1.53
  androstan-3alpha,17beta-diol + NAD(+) = 17beta-hydroxyandrostanone + NADH + H(+) [RHEA:22400]
  Function: Probably involved in steroid metabolism.
  Evidence for the pathway: by similarity

Pathway: steroid degradation (lipid metabolism) in Mycobacterium bovis (strain ATCC BAA-935 / AF2122/97).
